Membrane-bound lytic murein transglycosylase B (mltB, PA4444); also called 35 kDa soluble lytic transglycosylase, Murein hydrolase B, Slt35

Organism: Pseudomonas aeruginosa PAO1
Location: Cell outer membrane; Lipid-anchor; Periplasmic side
General function: peptidoglycan biosynthetic process
Specific function: lytic transglycosylase activity

Reactions:
two linked disacharide tetrapeptide and tripeptide murein units (uncrosslinked, middle of chain) => N-Acetyl-D-glucosamine(anhydrous)N-Acetylmuramyl-tripeptide + N-Acetyl-D-glucosamine(anhydrous)N-Acetylmuramyl-tetrapeptide
two linked disacharide tripeptide murein units (uncrosslinked, middle of chain) => 2 N-Acetyl-D-glucosamine(anhydrous)N-Acetylmuramyl-tripeptide
two linked disacharide tetrapeptide murein units (uncrosslinked, middle of chain) => 2 N-Acetyl-D-glucosamine(anhydrous)N-Acetylmuramyl-tetrapeptide
three disacharide linked murein units (tetrapeptide crosslinked tetrapeptide (A2pm->D-ala), one uncrosslinked tetrapaptide) (middle of chain) => N-Acetyl-D-glucosamine(anhydrous)N-Acetylmuramyl-tetrapeptide + two disacharide linked murein units, tetrapeptide corsslinked tetrapeptide (A2pm->D-ala) (middle of chain)

Metabolites:
N-Acetyl-D-glucosamine(anhydrous)N-Acetylmuramyl-tetrapeptide; N-Acetyl-D-glucosamine(anhydrous)N-Acetylmuramyl-tripeptide

Gene Ontology:
Function: lytic transglycosylase activity
Process: peptidoglycan biosynthetic process